CD 3254
Homo sapiens, Comparative Toxicogenomics Database, MeSH C525130

CD 3254 results in increased expression of mRNA:
- NR0B2, SCD, SREBF1 (PMID 32123961)

Interactions in context:
- [CD 3254 co-treated with GW 3965] results in increased expression of FASN mRNA (PMID 32123961)
- [CD 3254 co-treated with paxilline] results in increased expression of FASN mRNA (PMID 32123961)
- [CD 3254 co-treated with T0901317] results in increased expression of FASN mRNA (PMID 32123961)
- [CD 3254 co-treated with GW 3965] results in increased expression of NR0B2 mRNA (PMID 32123961)
- [CD 3254 co-treated with paxilline] results in increased expression of NR0B2 mRNA (PMID 32123961)
- [CD 3254 co-treated with T0901317] results in increased expression of NR0B2 mRNA (PMID 32123961)
- [CD 3254 co-treated with GW 3965] results in increased expression of NR1H3 mRNA (PMID 32123961)
- [CD 3254 co-treated with paxilline] results in increased expression of NR1H3 mRNA (PMID 32123961)
- [CD 3254 co-treated with T0901317] results in increased expression of NR1H3 mRNA (PMID 32123961)
- [CD 3254 co-treated with GW 3965] results in increased expression of NRIP1 mRNA (PMID 32123961)
- [CD 3254 co-treated with paxilline] results in increased expression of NRIP1 mRNA (PMID 32123961)
- [CD 3254 co-treated with T0901317] results in increased expression of NRIP1 mRNA (PMID 32123961)
- [CD 3254 co-treated with GW 3965] results in increased expression of SCD mRNA (PMID 32123961)
- [CD 3254 co-treated with paxilline] results in increased expression of SCD mRNA (PMID 32123961)
- [CD 3254 co-treated with T0901317] results in increased expression of SCD mRNA (PMID 32123961)
- [CD 3254 co-treated with GW 3965] results in increased expression of SREBF1 mRNA (PMID 32123961)
- [CD 3254 co-treated with paxilline] results in increased expression of SREBF1 mRNA (PMID 32123961)
- [CD 3254 co-treated with T0901317] results in increased expression of SREBF1 mRNA (PMID 32123961)

Effects on cell and tissue processes:
- CD 3254 affects triglyceride metabolic process, in Hepatocytes, Cell Line (PMID 32123961)
- [CD 3254 affects triglyceride metabolic process] which results in increased abundance of Triglycerides, in Hepatocytes, Cell Line (PMID 32123961)
- [CD 3254 co-treated with GW 3965] affects triglyceride metabolic process, in Hepatocytes, Cell Line (PMID 32123961)
- [[CD 3254 co-treated with GW 3965] affects triglyceride metabolic process] which results in increased abundance of Triglycerides, in Hepatocytes, Cell Line (PMID 32123961)
- [CD 3254 co-treated with paxilline] affects triglyceride metabolic process, in Hepatocytes, Cell Line (PMID 32123961)
- [[CD 3254 co-treated with paxilline] affects triglyceride metabolic process] which results in increased abundance of Triglycerides, in Hepatocytes, Cell Line (PMID 32123961)
- CD 3254 promotes the reaction [[T0901317 affects triglyceride metabolic process] which results in increased abundance of Triglycerides], in Hepatocytes, Cell Line (PMID 32123961)
- T0901317 promotes the reaction [[CD 3254 affects triglyceride metabolic process] which results in increased abundance of Triglycerides], in Hepatocytes, Cell Line (PMID 32123961)
